7-hydroxytheonellasterol
Homo sapiens, Comparative Toxicogenomics Database, MeSH C412852

Interactions in context:
- 7-hydroxytheonellasterol inhibits the reaction [Chenodeoxycholic Acid results in increased expression of ABCB11 mRNA] (PMID 22291955)
- 7-hydroxytheonellasterol inhibits the reaction [Chenodeoxycholic Acid promotes the reaction [NR1H4 protein binds to ABCC4 promoter]] (PMID 22291955)
- 7-hydroxytheonellasterol inhibits the reaction [[Chenodeoxycholic Acid promotes the reaction [NR1H4 protein binds to ABCC4 promoter]] which results in decreased expression of ABCC4 mRNA] (PMID 22291955, 22291955)
- 7-hydroxytheonellasterol inhibits the reaction [Chenodeoxycholic Acid results in decreased expression of ABCC4 mRNA] (PMID 22291955)
- 7-hydroxytheonellasterol inhibits the reaction [Chenodeoxycholic Acid inhibits the reaction [NCOR1 protein binds to SLC51A promoter]] (PMID 22291955)
- 7-hydroxytheonellasterol inhibits the reaction [Chenodeoxycholic Acid results in increased expression of NR0B2 mRNA] (PMID 22291955)
- 7-hydroxytheonellasterol binds to and results in decreased activity of NR1H4 protein (PMID 22291955)
- 7-hydroxytheonellasterol inhibits the reaction [Chenodeoxycholic Acid results in increased expression of NR1H4 mRNA] (PMID 22291955)
- 7-hydroxytheonellasterol inhibits the reaction [Chenodeoxycholic Acid results in increased expression of SLC51A mRNA] (PMID 22291955)
